Kinetic measurements of one enzymatic reaction
Bacillus cereus: phospholipase C (EC 3.1.4.3), plc (P09598). Source: Altering substrate specificity of phosphatidylcholine-preferring phospholipase C of Bacillus cereus by random mutagenesis of the headgroup binding site (PMID 12578373).
  forward direction
  values for wildtype, pH 7.3, 37.0 °C: kcat/Km(Phosphatidylethanolamine) 8.02e+04 M^-1 s^-1
  values for mutant E4G, pH 7.3, 37.0 °C: kcat/Km(Phosphatidylethanolamine) 1700 M^-1 s^-1
  values for mutant E4K/Y56V, pH 7.3, 37.0 °C: kcat/Km(Phosphatidylethanolamine) 1400 M^-1 s^-1
  values for mutant Y56L/F66L, pH 7.3, 37.0 °C: kcat/Km(Phosphatidylethanolamine) 2900 M^-1 s^-1
  values for mutant Y56T/F66P, pH 7.3, 37.0 °C: kcat/Km(Phosphatidylethanolamine) 2200 M^-1 s^-1
  values for mutant E4Q/Y56T/F66Y, pH 7.3, 37.0 °C: kcat/Km(Phosphatidylethanolamine) 1.58e+04 M^-1 s^-1
  values for mutant E4P/Y56S/F66N, pH 7.3, 37.0 °C: kcat/Km(Phosphatidylethanolamine) 1500 M^-1 s^-1
  values for mutant E4R/Y56S/F66N, pH 7.3, 37.0 °C: kcat/Km(Phosphatidylethanolamine) 1400 M^-1 s^-1
  values for mutant E4D/Y56D/F66N, pH 7.3, 37.0 °C: kcat/Km(Phosphatidylethanolamine) 3200 M^-1 s^-1
  values for mutant E4G/Y56T/F66N, pH 7.3, 37.0 °C: kcat/Km(Phosphatidylethanolamine) 3100 M^-1 s^-1
  values for mutant E4G/Y56I/F66N, pH 7.3, 37.0 °C: kcat/Km(Phosphatidylethanolamine) 900 M^-1 s^-1
  values for mutant E4K, pH 7.3, 37.0 °C: kcat/Km(Phosphatidylethanolamine) 5300 M^-1 s^-1
  values for mutant Y56V, pH 7.3, 37.0 °C: kcat/Km(Phosphatidylethanolamine) 1.15e+05 M^-1 s^-1
  values for mutant F66Y, pH 7.3, 37.0 °C: kcat/Km(Phosphatidylethanolamine) 1.579e+05 M^-1 s^-1
  values for mutant Y56T, pH 7.3, 37.0 °C: kcat/Km(Phosphatidylethanolamine) 1.518e+05 M^-1 s^-1
  values for mutant E4Q, pH 7.3, 37.0 °C: kcat/Km(Phosphatidylethanolamine) 2.68e+04 M^-1 s^-1
  values for mutant E4Q/F66Y, pH 7.3, 37.0 °C: kcat/Km(Phosphatidylethanolamine) 4.43e+04 M^-1 s^-1
  values for mutant Y56T/F66Y, pH 7.3, 37.0 °C: kcat/Km(Phosphatidylethanolamine) 8.81e+04 M^-1 s^-1
  values for mutant E4Q/Y56T, pH 7.3, 37.0 °C: kcat/Km(Phosphatidylethanolamine) 1.7e+04 M^-1 s^-1
Bacillus cereus: phospholipase C (EC 3.1.4.3), plc (P09598). Source: Determination of the kinetic parameters for phospholipase C (Bacillus cereus) on different phospholipid substrates using a chromogenic assay based on the quantitation of inorganic phosphate (PMID 9300081).
  forward direction; cofactor Zn2+; rate law Michaelis-Menten; recombinant; pH 7.3, 37 °C; concentration(unknown compound) 2.5e-09 to 1.5e-08 M, concentration(Zn2+) 0.0001 M, Km(Phosphatidylethanolamine) 0.0018 ± 0.0002 M, kcat 540 s^-1, Vmax 0.01883 ± 0.001667 mol s^-1 g^-1, concentration(Phosphatidylethanolamine) 0.0005 to 0.006 M

Reaction: H2O + Phosphatidylethanolamine <-> Ethanolamine phosphate + 1,2-Diacyl-sn-glycerol (SABIO-RK)